CYB5R3, cytochrome b5 reductase 3 (Homo sapiens)

Lipid-related gene in the LIPID MAPS Proteome Database (LMP006716). Gene ID 1727. UniProt P00387.

Synonyms: B5R; DIA1
Alternate names: NADH-cytochrome b5 reductase 3; diaphorase-1; NADH-cytochrome b5 reductase 3 soluble form; NADH-cytochrome b5 reductase 3 membrane-bound form
Map Location: 22q13.2
EC Number: 1.6.2.2
Summary: This gene encodes cytochrome b5 reductase, which includes a membrane-bound form in somatic cells (anchored in the endoplasmic reticulum, mitochondrial and other membranes) and a soluble form in erythrocytes. The membrane-bound form exists mainly on the cytoplasmic side of the endoplasmic reticulum and functions in desaturation and elongation of fatty acids, in cholesterol biosynthesis, and in drug metabolism. The erythrocyte form is located in a soluble fraction of circulating erythrocytes and is involved in methemoglobin reduction. The membrane-bound form has both membrane-binding and catalytic domains, while the soluble form has only the catalytic domain. Alternate splicing results in multiple transcript variants. Mutations in this gene cause methemoglobinemias. [provided by RefSeq, Jan 2010]
Catalytic Activity: NADH + 2 ferricytochrome b5 = NAD(+) + H(+) + 2 ferrocytochrome b5.
Cofactor: Name=FAD; Xref=ChEBI
Disease: Methemoglobinemia CYB5R3-related (METHB-CYB5R3) [MIM
Function: Desaturation and elongation of fatty acids, cholesterol biosynthesis, drug metabolism, and, in erythrocyte, methemoglobin reduction.
Similarity: Belongs to the flavoprotein pyridine nucleotide cytochrome reductase family.
Similarity: Contains 1 FAD-binding FR-type domain.
Subcellular Location: Isoform 1: Endoplasmic reticulum membrane; Lipid-anchor; Cytoplasmic side. Mitochondrion outer membrane; Lipid-anchor; Cytoplasmic side.
Subcellular Location: Isoform 2: Cytoplasm. Note=Produces the soluble form found in erythrocytes.
Subunit: Component of a complex composed of cytochrome b5, NADH- cytochrome b5 reductase (CYB5R3) and MOSC2.
Tissue Specificity: Isoform 2 is expressed at late stages of erythroid maturation.
KEGG pathways: Amino sugar and nucleotide sugar metabolism
Reactome pathways: Metabolism of water-soluble vitamins and cofactors; Vitamin C (ascorbate) metabolism
GO function: ADP binding (IEA); AMP binding (IEA); cytochrome-b5 reductase activity, acting on NAD(P)H (TAS); FAD binding (IDA); flavin adenine dinucleotide binding (IEA); NAD binding (IEA)
GO process: blood circulation (TAS); cholesterol biosynthetic process (IEA); L-ascorbic acid metabolic process (TAS); small molecule metabolic process (TAS); vitamin metabolic process (TAS); water-soluble vitamin metabolic process (TAS)
GO component: cytoplasm (TAS); endoplasmic reticulum (IDA); endoplasmic reticulum membrane (IEA); extracellular vesicular exosome (IDA); hemoglobin complex (TAS); lipid particle (IDA); membrane (IDA); mitochondrial inner membrane (IEA); mitochondrial outer membrane (TAS); mitochondrion (IDA)
Domains: Ferredoxin reductase-type FAD-binding domain; Flavoprotein pyridine nucleotide cytochrome reductase; NADH:cytochrome b5 reductase (CBR); Oxidoreductase FAD/NAD(P)-binding; Oxidoreductase, FAD-binding domain; Riboflavin synthase-like beta-barrel